EC 4.2.1.2, fumarate hydratase (SABIO-RK enzyme)
Other names: (S)-malate hydro-lyase (fumarate-forming); fumarase; L-malate hydro-lyase; (S)-malate hydro-lyase
Class: Lyases > Carbon-oxygen lyases > Hydro-lyases

Reactions measured:
- L-Malate <-> H2O + Fumarate